Relations of Homo sapiens GLUL in Comparative Toxicogenomics Database, through Pathway Commons
Gene-to-gene relations here were derived automatically, often by joining two papers through a shared chemical. They need not mean that one gene acts on the other.

GLUL controls consumption of ammonia [PMID 19073408, 19088795, 20064933].
GLUL has its expression controlled by FGF2 [PMID 37664457]; INS [PMID 28628672]; NOG [PMID 27188386]; TGFB1 [PMID 30165855].
GLUL has its state changed by ABCC1 [PMID 12018890, 23052202, 26598702]; AQP9 [PMID 15336539, 16968895, 19100828, 23563754, 25953102, 26598702]; CSF3 [PMID 22940758, 26598702]; OGA; SLC2A1 [PMID 17064664, 26598702].
GLUL is affected by 17beta-estradiol [PMID 19167446, 22154832, 30165855, 32145629]; 17beta-hydroxy-17-methylestra-4,9,11-trien-3-one [PMID 17152098]; 17beta-hydroxy-5alpha-androstan-3-one [PMID 29581250]; 2,2',4,4'-Tetrabromodiphenyl ether [PMID 31675489]; 2,4-dibromophenyl 2,4,6-tribromophenyl ether [PMID 31675489]; 3-isobutyl-1-methyl-7H-xanthine [PMID 28628672]; 4,4'-sulfonyldiphenol [PMID 34186270]; 9-cis-retinoic acid [PMID 15982314]; Arsenic Trioxide [PMID 15894607, 26598702]; BKM120 [PMID 36139627]; Bisphenol B [PMID 34186270]; CGP 52608 [PMID 28238834]; Copper [PMID 20931265, 20971185]; Lactic Acid [PMID 30851411]; N(alpha)-methyl-L-tryptophan [PMID 31054353]; Nor-9-carboxy-delta9-THC [PMID 30521419]; O-methyleugenol [PMID 32234424]; acrolein [PMID 32699268]; aflatoxin B1 [PMID 30157460]; all-trans-4-oxoretinoic acid [PMID 15982314]; all-trans-retinoic acid [PMID 15894607, 15982314, 21934132, 28689802, 33167477]; alpha-pinene [PMID 32699268]; amphotericin B [PMID 28534445]; aristolochic acid A [PMID 33212167]; avobenzone [PMID 31016361].
GLUL is affected by benzene [PMID 19162166]; benzo[a]pyrene [PMID 19770486, 26238291, 27901495, 32234424, 32717239]; benzo[a]pyrene diol epoxide I [PMID 19150397]; bisphenol A [PMID 31601247, 34186270]; bisphenol F [PMID 34186270]; cadmium atom [PMID 17327700, 24376830]; calcitriol [PMID 16002434]; chloroquine [PMID 36482696]; clozapine [PMID 36482696]; cyclosporin A [PMID 19770486, 20106945, 23830897, 25562108]; decabromodiphenyl ether [PMID 31675489]; dexamethasone [PMID 22733784, 22936724, 23946490, 25047013, 28628672]; diuron [PMID 21551480, 25152437, 35967413]; dorsomorphin [PMID 27188386]; doxorubicin [PMID 29803840]; enzyme inhibitor [PMID 23301498]; formaldehyde [PMID 27664576]; genistein [PMID 16705744]; hydroquinone [PMID 31256213]; indometacin [PMID 17401462, 28628672]; iron dichloride [PMID 35984750]; isotretinoin [PMID 15982314]; ivermectin [PMID 32959892]; leflunomide [PMID 28988120]; methoxyacetic acid [PMID 15103026].
GLUL is affected by methylarsonous acid [PMID 24625837]; methylisothiazolinone [PMID 31629900]; naphthoquinone [PMID 23811387]; nickel atom [PMID 24768652, 25583101]; nickel sulfate [PMID 22714537]; ozone [PMID 32699268, 35430440]; paracetamol [PMID 22230336, 29067470, 30723492, 33387578]; paraquat [PMID 29454966]; perfluorononanoic acid [PMID 32588087]; potassium dichromate [PMID 23718831]; promegestone [PMID 15103026]; sarin [PMID 19522546]; silicon dioxide [PMID 25351596, 25895662]; sodium arsenate [PMID 12727804]; sodium dichromate [PMID 17685462]; sotorasib [PMID 36139627]; sunitinib [PMID 31533062]; thiosemicarbazone [PMID 20931265]; trametinib [PMID 36139627]; trichostatin A [PMID 26272509, 27188386]; uranium atom [PMID 15672453]; urethane [PMID 28818685]; valproic acid [PMID 25979313, 28001369, 32428529]; volatile organic compound [PMID 32699268].
GLUL is in a complex with RORA.